1-deoxy-D-xylulose 5-phosphate biosynthesis in Francisella tularensis subsp. tularensis (strain FSC 198)

Class: Metabolic intermediate biosynthesis

Sub-pathway: 1-deoxy-D-xylulose 5-phosphate from D-glyceraldehyde 3-phosphate and pyruvate
Step 1 of 1: 1-deoxy-D-xylulose-5-phosphate synthase, gene dxs (FTF1018c), UniProt Q14HJ1, EC 2.2.1.7
  D-glyceraldehyde 3-phosphate + pyruvate + H(+) = 1-deoxy-D-xylulose 5-phosphate + CO2 [RHEA:12605]
  Cofactors: Mg(2+), thiamine diphosphate
  Evidence for the pathway: by sequence model
